Relations of Homo sapiens KIRREL3-AS2 in Comparative Toxicogenomics Database, through Pathway Commons

KIRREL3-AS2 is affected by Didecyldimethylammonium [PMID 32763356].